Slc40a1
Organism: Mus musculus
Protein name: Ferroportin

Ligands in cell-cell communication lists:
Cp (Ceruloplasmin): listed by Baccin 2020, Cain 2020, CellTalkDB, LIANA mouse consensus, OmniPath ligrecextra, Skelly 2018; secreted ligand; curators' verdict: incorrect; PMID 24921009
Hamp (Hepcidin): listed by NicheNet v1; predicted
Iron: listed by MEBOCOST; metabolite transporter; PMID 25209728, 30852438, 27667161, 24644245, 21875943, 20675164, 23506870, 21199650, 33787609, 17181986, 14757427, 15338274, 27773819, 23922661, 29212168, 24121729, 28219768, 28978826, 21175851